(1'S,5'S)-averufin (cpd22587) in ModelSEED biochemistry

formula C20H16O7, charge 0, mass 368.0; SMILES C[C@]12CCC[C@H](O1)c1c(cc3c(c1O)C(=O)c1c(O)cc(O)cc1C3=O)O2; InChIKey RYFFZJHGQCKWMV-YUNKPMOVSA-N

Synonyms: (2S,6S)-7,9,11-trihydroxy-2-methyl-3,4,5,6-tetrahydro-2H-2,6-epoxyanthra[2,3-b]oxocine-8,13-dione

KEGG C20574; MetaCyc CPD-10167; ChEBI 71537

Formed in:
- 5'-ketoaverantin <=> H2O + (1'S,5'S)-averufin (rxn25611, EC 4.2.1.142)
Consumed in:
- NADPH + O2 + (1'S,5'S)-averufin => H2O + NADP + hydroxyversicolorone (rxn25612)
- NADPH + O2 + H+ + (1'S,5'S)-averufin => H2O + NADP + 1'-Hydroxyversicolorone (rxn40267)
- O2 + Reduced flavin + (1'S,5'S)-averufin <=> H2O + 2 H+ + Flavin + hydroxyversicolorone (rxn46407)